A biochemical reaction

Equation
O-Carbamoyladenylate + Tobramycin <=> AMP + Nebramycin 5'

Compounds
  AMP (C00020, C10H14N5O7P)
  Tobramycin (C00397, C18H37N5O9)
  Nebramycin 5' (C18001, C19H38N6O10)
  O-Carbamoyladenylate (C20684, C11H15N6O8P)

Substrate-product pairs
  Tobramycin / Nebramycin 5' (RC00041)
  AMP / O-Carbamoyladenylate (RC00070)

The reaction described above: tobramycin:carbamoyl phosphate ligase (AMP,phosphate-forming)
KEGG reaction R10543

Enzymes
  nebramycin 5' synthase (EC 6.1.2.2)

Cross-references
  RHEA: 36386
